# ethanol dehydrogenase involved in ethanolamine utilization; aldehyde reductase, converts acetaldehyde to ethanol (eutG, b2453, UniProt P76553)

Organism: Escherichia coli K-12 MG1655
EC: 1.1.1.1

## Pathways
Glycolysis / Gluconeogenesis (ec00010)

## Metabolites
Acetaldehyde; Ethanol; Hydrogen ion; NAD; NADH